One subsystem of OptFlux repository model iMA871, a genome-scale metabolic model of an organism that the file does not name: 8 reactions and 18 genes.

1. Branched chain amino acid aminotransferase, EC 2.6.1.42
   3-Carboxy-4-methyl-2-oxopentanoate + L-Glutamate_C5H9NO4 <-> L-Leucine_C6H13NO2 + 2-Oxoglutarate_C5H6O5  (cytoplasm)
   Genes: ((g43811 or g197362) or g190990) or g124698

2. Acetolactate synthase, EC 2.2.1.6
   2 Pyruvate_C3H4O3 -> 2-Acetolactate_C5H8O4 + CO2_CO2  (mitochondria)
   Genes: ((g35805 or g51385) or g139646) or g210558

3. Ketol-acid reductoisomerase, EC 1.1.1.86
   NADPH_C21H30N7O17P3 + 2-Acetolactate_C5H8O4 -> NADP(+)_C21H28N7O17P3 + (R)-2,3-dihydroxy-3-methylbutanoate_C5H10O4  (mitochondria)
   Genes: g212581

4. Dihydroxy acid dehydratase, EC 4.2.1.9
   (R)-2,3-dihydroxy-3-methylbutanoate_C5H10O4 -> H2O_H2O + (R)-2-Oxoisovalerate  (mitochondria)
   Genes: (((g181283 or g179001) or g53523) or g42733) or g54174

5. Alpha-isopropylmalate synthase (2-isopropylmalate synthase), EC 2.3.3.13
   H2O_H2O + Acetyl-CoA_C23H38N7O17P3S + (R)-2-Oxoisovalerate -> Coenzyme A_C21H36N7O16P3S + 2-Isopropylmalate_C7H12O5  (mitochondria)
   Genes: g205459 or g203189

6. Beta-IPM (isopropylmalate) dehydrogenase (leu2A and leu2B), EC 1.1.1.85
   NAD(+)_C21H27N7O14P2 + 2-Isopropylmalate_C7H12O5 -> 3-Carboxy-4-methyl-2-oxopentanoate + NADH_C21H29N7O14P2 + CO2_CO2  (mitochondria)
   Genes: g205291 or g205395

7. Branched chain amino acid aminotransferase, EC 2.6.1.42
   3-Carboxy-4-methyl-2-oxopentanoate + L-Glutamate_C5H9NO4 <-> L-Leucine_C6H13NO2 + 2-Oxoglutarate_C5H6O5  (mitochondria)
   Genes: ((g43811 or g197362) or g190990) or g124698

8. Branched chain amino acid aminotransferase, EC 2.6.1.42
   L-Glutamate_C5H9NO4 + (R)-2-Oxoisovalerate <-> L-Valine_C5H11NO2 + 2-Oxoglutarate_C5H6O5  (mitochondria)
   Genes: ((g43811 or g197362) or g190990) or g124698

Subsystem: Valine and leucine biosynthesis